pyruvate fermentation to butanol II (engineered)

Organisms with evidence: Pseudomonas simiae, Homo sapiens, Enterococcus faecalis, Clostridium kluyveri, Cupriavidus necator, Metallosphaera sedula, Escherichia coli str. K-12 substr. MG1655, Cereibacter sphaeroides, Clostridium acetobutylicum ATCC 824, Methylibium petroleiphilum PM1, Saccharomyces cerevisiae, Arabidopsis thaliana, Methanothermococcus thermolithotrophicus, Clostridium acetobutylicum, Clostridium beijerinckii, Pseudomonas putida, Euglena gracilis, Saccharomyces cerevisiae S288C
Source: MetaCyc

Reactions in order:
1. 2 acetyl-CoA <=> acetoacetyl-CoA + coenzyme A (EC 2.3.1.16, 2.3.1.9; ACETYL-COA-ACETYLTRANSFER-RXN)
   enzyme: acetyl-CoA C-acetyltransferase [Pseudomonas simiae], encoded by PS417_10515 (A0A1N7U0F8)
   enzyme: acetyl-CoA acetyltransferase [Homo sapiens], encoded by ACAT1 (P24752); activated by Na+ (allosteric), K+ (allosteric)
   enzyme: acetyl-CoA C-acetyltransferase [Enterococcus faecalis], encoded by mvaE (Q9FD70); inhibited by coenzyme A (competitive)
   enzyme: acetyl-CoA acetyltransferase [Clostridium kluyveri], encoded by thlA1 (A5N3I5); cofactors: L-selenomethionine
   enzyme: acetyl-CoA C-acetyltransferase, gene not recorded (protein acetyl-CoA C-acetyltransferase monomer)
   enzyme: acetyl-CoA acetyltransferase [Cupriavidus necator], encoded by phbA (H16_A1438)
   enzyme: acetyl-CoA C-acetyltransferase [Cupriavidus necator], encoded by bktB (H16_A1445)
   enzyme: acetoacetyl-CoA β-ketothiolase [Metallosphaera sedula], encoded by Msed_0656 (A4YEH9)
   enzyme: acetoacetyl-CoA thiolase, gene not recorded
   enzyme: acetyl-CoA acetyltransferase [Escherichia coli], encoded by atoB (b2224); inhibited by acetoacetyl-CoA; located in cytosol
   enzyme: acetyl-CoA acetyltransferase [Cereibacter sphaeroides], encoded by phaA (Q3IZW1)
   enzyme: acetyl-CoA acetyltransferase [Homo sapiens], encoded by ACAT2 (Q9BWD1)
   enzyme: acetyl-CoA acetyltransferase [Clostridium acetobutylicum], encoded by thl (CA_C2873); inhibited by iodoacetamide, 5,5'-dithio-bis-2-nitrobenzoate, coenzyme A (competitive), ATP, butanoyl-CoA; located in cytosol
   enzyme: acetyl-CoA C-acetyltransferase [Methylibium petroleiphilum PM1], encoded by Mpe_A3367 (A2SL81)
   enzyme: acetyl-CoA acetyltransferase [Saccharomyces cerevisiae], encoded by ERG10 (YPL028W); located in cytoplasm
   enzyme: acetyl-CoA acetyltransferase [Arabidopsis thaliana], encoded by AACT2, AACT1
   enzyme: acetyl-CoA acetyltransferase [Methanothermococcus thermolithotrophicus], encoded by mvaE (A0A384E138)
2. acetoacetyl-CoA + NADH + H+ <=> (S)-3-hydroxybutanoyl-CoA + NAD+ (EC 1.1.1.35; RXN-11662)
   enzyme: (S)-3-hydroxybutanoyl-CoA dehydrogeanse [Methylibium petroleiphilum PM1], encoded by mdpX (A2SP28)
   enzyme: (S)-3-hydroxybutyryl-CoA dehydrogenase [Metallosphaera sedula], encoded by Msed_0399 (A4YDS4)
   enzyme: hydroxybutyryl-coA dehydrogenase [Clostridium acetobutylicum], encoded by hbd (CA_C2708)
   enzyme: (S)-3-hydroxybutyryl-CoA dehydrogenase [Clostridium beijerinckii], encoded by hbd (Q8RMI3)
3. (S)-3-hydroxybutanoyl-CoA <=> H2O + crotonyl-CoA (EC 4.2.1.150; RXN-11667)
   enzyme: (S)-3-hydroxybutanoyl-CoA hydro-lyase (crotonoyl-CoA-forming), gene not recorded (protein enoyl-CoA hydratase subunit)
   enzyme: crotonase [Clostridium kluyveri], encoded by crt1 (A5N5C7)
   enzyme: crotonyl-CoA hydratase [Metallosphaera sedula], encoded by Msed_0399 (A4YDS4)
   enzyme: (S)-3-hydroxybutanoyl-CoA hydratase, gene not recorded (protein enoyl-CoA hydratase)
   enzyme: 3-hydroxybutyryl-CoA dehydratase [Clostridium acetobutylicum], encoded by crt (CA_C2712); inhibited by crotonyl-CoA
   enzyme: (S)-3-hydroxybutanoyl-CoA dehydrogenase [Pseudomonas putida], encoded by ech
4. crotonyl-CoA + NADH + H+ => butanoyl-CoA + NAD+ (EC 1.3.1.44; RXN-12558)
   enzyme: crotonyl-CoA reductase [Euglena gracilis], encoded by TER (Q5EU90); located in mitochondrion
5. butanoyl-CoA + NAD(P)H + H+ <=> 1-butanal + coenzyme A + NAD(P)+ (EC 1.2.1.57; BUTANAL-DEHYDROGENASE-RXN)
   enzyme: butanal dehydrogenase [Clostridium acetobutylicum], encoded by adhE2 (Q9ANR5), adhE (CA_P0162)
6. 1-butanal + NADH + H+ <=> butan-1-ol + NAD+ (EC 1.1.1.-; RXN-161)
   enzyme: butanol dehydrogenase [Clostridium acetobutylicum], encoded by adhE (CA_P0162), adhE2 (Q9ANR5)
   enzyme: butanol dehydrogenase [Clostridium acetobutylicum], encoded by bdhB (CA_C3298); cofactors: Zn2+
   enzyme: butanol dehydrogenase [Clostridium acetobutylicum], encoded by bdhA (CA_C3299); cofactors: Zn2+; inhibited by 4,7-phenanthroline, butan-1-ol (noncompetitive), (S)-NADHX (competitive), o-phenanthroline, butanoyl-CoA (competitive), coenzyme A (competitive), acetyl-CoA (competitive), ATP (competitive)
   enzyme: butyraldehyde reductase [Saccharomyces cerevisiae], encoded by YLL056C; inhibited by Zn2+, Cu2+, Ni2+

Genes (27): PS417_10515, ACAT1, mvaE, thlA1, phbA, bktB, Msed_0656, atoB, phaA, ACAT2, thl, Mpe_A3367, ERG10, AACT2, AACT1, mdpX, Msed_0399, hbd, crt1, crt, ech, TER, adhE2, adhE, bdhB, bdhA, YLL056C

Identifier: PWY-6883
Synonyms: pyruvate fermentation to butanol II (engineered),1-butanol synthesis; pyruvic acid fermentation to butanol II (engineered)
Pathway class: Fermentation to Alcohols; Pyruvate Fermentation to Butanol
Part of: 1-butanol autotrophic biosynthesis (engineered)
Linked pathways: acetyl-CoA -> pyruvate decarboxylation to acetyl CoA I
Expected taxonomic range: Eukaryota; Bacteria
